Tmem106a: innate immunity interactions
Curated in InnateDB. Organism: Mus musculus.

Stat4 interacts with Tmem106a (transcriptional regulation; Tmem106a dna). chromatin immunoprecipitation array, CD4-positive helper T cell, PMID 19710469